Organism: Homo sapiens

Steps (the source gives no order; links and order are inferred where one step's product is used by another):

1. Complex assembly
Inputs: 2 ER alpha (ESR1) + E2
Outputs: E2/ERA (dimer) {active}
Takes place in: nucleus
Where:
  E2/ERA (dimer) {active} = complex of E2, 2 ER alpha (ESR1)
Evidence (PubMed): 9048584, 9973260
Next: step 39, step 15, step 23, step 40, step 41, step 42, step 43, step 32, step 33, step 44, step 45, step 46, step 13, step 47, step 59, step 2, step 25, step 48, step 27, step 49, step 50, step 51, step 29, step 31, step 36, step 57, step 34, step 35, step 5, step 52, step 53, step 54, step 55, step 11, step 37

2. Complex assembly
Inputs: Jun + E2/ERA (dimer) {active} [nucleus]
Outputs: E2/ERA (dimer)/JUN {active} [nucleus]
Where:
  E2/ERA (dimer)/JUN {active} = complex of E2, 2 ER alpha (ESR1), Jun
Evidence (PubMed): 17395694
Next: step 3

3. Complex assembly
Inputs: E2/ERA (dimer)/JUN {active} [nucleus] + CEBPB + HSF2
Outputs: E2/ERA (dimer)/JUN/HSF2/CEBPB {active} [nucleus]
Where:
  E2/ERA (dimer)/JUN/HSF2/CEBPB {active} = complex of CEBPB, E2, 2 ER alpha (ESR1), Jun, HSF2
Evidence (PubMed): 17395694
Next: step 4

4. Gene expression
Product: NKG2E (KLRC3)
Positive regulators: E2/ERA (dimer)/JUN/HSF2/CEBPB {active} [nucleus]
Evidence (PubMed): 17395694

5. Complex assembly
Inputs: TIF2 (NCOA2) + E2/ERA (dimer) {active} [nucleus]
Outputs: E2/ERA (dimer)/TIF2 {active} [nucleus]
Where:
  E2/ERA (dimer)/TIF2 {active} = complex of E2, TIF2 (NCOA2), 2 ER alpha (ESR1)
Evidence (PubMed): 11250900, 11795381
Next: step 6, step 8

6. Complex assembly
Inputs: E2/ERA (dimer)/TIF2 {active} [nucleus] + CoCoA (CALCOCO1)
Outputs: E2/ERA (dimer)/TIF2/CoCoA {active} [nucleus]
Where:
  E2/ERA (dimer)/TIF2/CoCoA {active} = complex of CoCoA (CALCOCO1), E2, TIF2 (NCOA2), 2 ER alpha (ESR1)
Evidence (PubMed): 14690606
Next: step 7

7. Gene expression
Product: TFF1
Positive regulators: E2/ERA (dimer)/TIF2/CoCoA {active} [nucleus]
Evidence (PubMed): 14690606

8. Complex assembly
Inputs: E2/ERA (dimer)/TIF2 {active} [nucleus] + P72 (DDX17)
Outputs: E2/ERA (dimer)/TIF2/P72 {active} [nucleus]
Where:
  E2/ERA (dimer)/TIF2/P72 {active} = complex of E2, TIF2 (NCOA2), P72 (DDX17), 2 ER alpha (ESR1)
Evidence (PubMed): 11250900
Next: step 9, step 10

9. Gene expression
Product: TFF1
Positive regulators: E2/ERA (dimer)/TIF2/P72 {active} [nucleus]
Evidence (PubMed): 11971969, 11250900

10. Complex assembly
Inputs: SRA1 + E2/ERA (dimer)/TIF2/P72 {active} [nucleus]
Outputs: E2/ERA (dimer)/TIF2/P72/SRA1 {active} [nucleus]
Where:
  E2/ERA (dimer)/TIF2/P72/SRA1 {active} = complex of SRA1, E2, TIF2 (NCOA2), P72 (DDX17), 2 ER alpha (ESR1)
Evidence (PubMed): 11250900

11. Complex assembly
Inputs: Src-1 (NCOA1) + E2/ERA (dimer) {active} [nucleus]
Outputs: E2/ERA (dimer)/Src-1 {active} [nucleus]
Where:
  E2/ERA (dimer)/Src-1 {active} = complex of E2, Src-1 (NCOA1), 2 ER alpha (ESR1)
Evidence (PubMed): 11682626, 11795381, 20332105
Next: step 12, step 14

12. Complex assembly
Inputs: E2/ERA (dimer)/Src-1 {active} [nucleus] + p300 (EP300) [nucleus] + MPG
Outputs: E2/ERA (dimer)/Src-1/p300 {active} [nucleus] + E2/ERA (dimer)/Src-1/MPG {active} [nucleus]
Where:
  E2/ERA (dimer)/Src-1/p300 {active} = complex of E2, Src-1 (NCOA1), 2 ER alpha (ESR1), p300 (EP300)
  E2/ERA (dimer)/Src-1/MPG {active} = complex of E2, Src-1 (NCOA1), 2 ER alpha (ESR1), MPG
Evidence (PubMed): 8876171, 14761960
Next: step 13

13. Gene expression
Product: TFF1
Positive regulators: E2/ERA (dimer) {active} [nucleus]
Inhibited by: E2/ERA (dimer)/Src-1/MPG {active} [nucleus]
Evidence (PubMed): 14761960

14. Gene expression
Product: Prolactin (PRL)
Positive regulators: E2/ERA (dimer)/Src-1 {active} [nucleus]
Evidence (PubMed): 20332105

15. Complex assembly
Inputs: AIB1 (NCOA3) + E2/ERA (dimer) {active} [nucleus]
Outputs: E2/ERA (dimer)/AIB1 {active} [nucleus]
Where:
  E2/ERA (dimer)/AIB1 {active} = complex of E2, 2 ER alpha (ESR1), AIB1 (NCOA3)
Evidence (PubMed): 11795381
Next: step 16, step 17, step 18, step 19, step 20, step 21, step 22

16. Gene expression
Product: SOD1
Positive regulators: E2/ERA (dimer)/AIB1 {active} [nucleus]
Evidence (PubMed): 16009131

17. Gene expression
Product: EBAG9
Positive regulators: IKK alpha (CHUK) | E2/ERA (dimer)/AIB1 {active} [nucleus]
Evidence (PubMed): 15808510

18. Gene expression
Product: Cyclin D1 (CCND1)
Positive regulators: IKK alpha (CHUK) | E2/ERA (dimer)/AIB1 {active} [nucleus]
Evidence (PubMed): 15808510

19. Gene expression
Product: MYC
Positive regulators: E2/ERA (dimer)/AIB1 {active} [nucleus] | IKK alpha (CHUK)
Evidence (PubMed): 15808510

20. Gene expression
Product: DSCAM
Positive regulators: E2/ERA (dimer)/AIB1 {active} [nucleus]
Evidence (PubMed): 16009131

21. Gene expression
Product: XBP1
Positive regulators: E2/ERA (dimer)/AIB1 {active} [nucleus]
Evidence (PubMed): 16009131

22. Gene expression
Product: NRIP1
Positive regulators: E2/ERA (dimer)/AIB1 {active} [nucleus]
Evidence (PubMed): 15345050, 16009131

23. Complex assembly
Inputs: PCNA + E2/ERA (dimer) {active} [nucleus]
Outputs: E2/ERA (dimer)/PCNA {active} [nucleus]
Where:
  E2/ERA (dimer)/PCNA {active} = complex of E2, PCNA, 2 ER alpha (ESR1)
Evidence (PubMed): 17636311
Next: step 24

24. Gene expression
Product: TFF1
Positive regulators: E2/ERA (dimer)/PCNA {active} [nucleus]
Evidence (PubMed): 17636311

25. Complex assembly
Inputs: ERAP140 (NCOA7) + E2/ERA (dimer) {active} [nucleus]
Outputs: E2/ERA (dimer)/ERAP140 {active} [nucleus]
Where:
  E2/ERA (dimer)/ERAP140 {active} = complex of ERAP140 (NCOA7), E2, 2 ER alpha (ESR1)
Evidence (PubMed): 11971969
Next: step 26

26. Gene expression
Product: TFF1
Positive regulators: E2/ERA (dimer)/ERAP140 {active} [nucleus]
Evidence (PubMed): 11971969, 11250900

27. Complex assembly
Inputs: PDI (PDIA2) + E2/ERA (dimer) {active} [nucleus]
Outputs: E2/ERA (dimer)/PDI {active} [nucleus]
Where:
  E2/ERA (dimer)/PDI {active} = complex of PDI (PDIA2), E2, 2 ER alpha (ESR1)
Evidence (PubMed): 16690750
Next: step 28

28. Gene expression
Product: TFF1
Positive regulators: E2/ERA (dimer)/PDI {active} [nucleus]
Evidence (PubMed): 16690750

29. Complex assembly
Inputs: FE65/AICD + E2/ERA (dimer) {active} [nucleus]
Outputs: E2/ERA (dimer)/FE65/AICD {active} [nucleus]
Where:
  FE65/AICD = complex of FE65 (APBB1), AICD
  E2/ERA (dimer)/FE65/AICD {active} = complex of FE65 (APBB1), E2, 2 ER alpha (ESR1), AICD
Evidence (PubMed): 17130235
Next: step 30

30. Gene expression
Product: KAI1 (CD82)
Positive regulators: E2/ERA (dimer)/FE65/AICD {active} [nucleus]
Evidence (PubMed): 17130235

31. Complex assembly
Inputs: DP97 (DDX54) + E2/ERA (dimer) {active} [nucleus]
Outputs: E2/ERA (dimer)/DP97 {active} [nucleus]
Where:
  E2/ERA (dimer)/DP97 {active} = complex of E2, DP97 (DDX54), 2 ER alpha (ESR1) {inactive}
Evidence (PubMed): 12466272
Next: step 32, step 33

32. Gene expression
Product: C3
Positive regulators: E2/ERA (dimer) {active} [nucleus]
Inhibited by: E2/ERA (dimer)/DP97 {active} [nucleus]
Evidence (PubMed): 12466272

33. Gene expression
Product: TFF1
Positive regulators: E2/ERA (dimer) {active} [nucleus]
Inhibited by: E2/ERA (dimer)/DP97 {active} [nucleus]
Evidence (PubMed): 12466272

34. Complex assembly
Inputs: POU4F1 + E2/ERA (dimer) {active} [nucleus]
Outputs: E2/ERA (dimer)/POU4F1 {active} [nucleus]
Where:
  E2/ERA (dimer)/POU4F1 {active} = complex of POU4F1, E2, 2 ER alpha (ESR1)
Evidence (PubMed): 9448000
Next: step 38

35. Complex assembly
Inputs: REA (PHB2) + E2/ERA (dimer) {active} [nucleus]
Outputs: E2/ERA (dimer)/REA {active} [nucleus]
Where:
  E2/ERA (dimer)/REA {active} = complex of E2, 2 ER alpha (ESR1) {inactive}, REA (PHB2)
Evidence (PubMed): 10960470
Next: step 36

36. Gene expression
Product: C3
Positive regulators: E2/ERA (dimer) {active} [nucleus]
Inhibited by: E2/ERA (dimer)/REA {active} [nucleus]
Evidence (PubMed): 10960470

37. Complex assembly
Inputs: POU4F2 + E2/ERA (dimer) {active} [nucleus]
Outputs: E2/ERA (dimer)/POU4F2 {active} [nucleus]
Where:
  E2/ERA (dimer)/POU4F2 {active} = complex of E2, POU4F2, 2 ER alpha (ESR1)
Evidence (PubMed): 9448000
Next: step 38

38. Gene expression
Product: VTLGL1
Positive regulators: E2/ERA (dimer)/POU4F2 {active} [nucleus]
Inhibited by: E2/ERA (dimer)/POU4F1 {active} [nucleus]
Evidence (PubMed): 9448000

39. Complex assembly
Inputs: DAX-1 (NR0B1) + E2/ERA (dimer) {active} [nucleus]
Outputs: E2/ERA (dimer)/DAX-1 {active} [nucleus]
Where:
  E2/ERA (dimer)/DAX-1 {active} = complex of DAX-1 (NR0B1), E2, 2 ER alpha (ESR1) {inactive}
Evidence (PubMed): 11053406

40. Gene expression
Product: PGRB
Positive regulators: E2/ERA (dimer) {active} [nucleus]
Evidence (PubMed): 15019994

41. Gene expression
Product: PGRA
Positive regulators: E2/ERA (dimer) {active} [nucleus]
Evidence (PubMed): 15019994

42. Complex assembly
Inputs: NEDD8/UBC12/UBA3 + E2/ERA (dimer) {active} [nucleus]
Outputs: E2/ERA (dimer)/NEDD8/UBC12/UBA3 {active} [nucleus]
Where:
  NEDD8/UBC12/UBA3 = complex of UBA3, UBC12 (UBE2M), NEDD8
  E2/ERA (dimer)/NEDD8/UBC12/UBA3 {active} = complex of UBA3, E2, 2 ER alpha (ESR1) {inactive}, UBC12 (UBE2M), NEDD8
Evidence (PubMed): 12554766, 11818503

43. Gene expression
Product: ABCA3
Positive regulators: E2/ERA (dimer) {active} [nucleus]
Evidence (PubMed): 15345050

44. Gene expression
Product: GREB1
Positive regulators: E2/ERA (dimer) {active} [nucleus]
Evidence (PubMed): 15345050

45. Complex assembly
Inputs: LCOR + E2/ERA (dimer) {active} [nucleus]
Outputs: E2/ERA (dimer)/LCOR {active} [nucleus]
Where:
  E2/ERA (dimer)/LCOR {active} = complex of E2, LCOR, 2 ER alpha (ESR1) {inactive}
Evidence (PubMed): 12535528

46. Gene expression
Product: Cathepsin D (CTSD)
Positive regulators: E2/ERA (dimer) {active} [nucleus]
Evidence (PubMed): 12576474

47. Gene expression
Product: ATP5J (ATP5PF)
Positive regulators: E2/ERA (dimer) {active} [nucleus]
Evidence (PubMed): 16009131

48. Gene expression
Product: PRDM15
Positive regulators: E2/ERA (dimer) {active} [nucleus]
Evidence (PubMed): 16009131

49. Gene expression
Product: NDUFV3
Positive regulators: E2/ERA (dimer) {active} [nucleus]
Evidence (PubMed): 16009131

50. Gene expression
Product: Axin2
Positive regulators: E2/ERA (dimer) {active} [nucleus]
Evidence (PubMed): 15304487

51. Complex assembly
Inputs: BRCA1 + E2/ERA (dimer) {active} [nucleus]
Outputs: E2/ERA (dimer)/BRCA1 {active} [nucleus]
Where:
  E2/ERA (dimer)/BRCA1 {active} = complex of E2, BRCA1, 2 ER alpha (ESR1) {inactive}
Evidence (PubMed): 15674350, 11244506

52. Gene expression
Product: SFI1
Positive regulators: E2/ERA (dimer) {active} [nucleus]
Evidence (PubMed): 16009131

53. Gene expression
Product: COL18A1
Positive regulators: E2/ERA (dimer) {active} [nucleus]
Evidence (PubMed): 16009131

54. Complex assembly
Inputs: MED1 + E2/ERA (dimer) {active} [nucleus]
Outputs: E2/ERA (dimer)/MED1 {active} [nucleus]
Where:
  E2/ERA (dimer)/MED1 {active} = complex of MED1, E2, 2 ER alpha (ESR1)
Evidence (PubMed): 15471764, 12738788

55. Gene expression
Product: AP1B1
Positive regulators: E2/ERA (dimer) {active} [nucleus]
Evidence (PubMed): 16009131

56. Complex assembly
Inputs: ER alpha (ESR1) [nucleus] + MRF1 (TRIM59)
Outputs: ERA/MRF1 [nucleus]
Where:
  ERA/MRF1 = complex of MRF1 (TRIM59), ER alpha (ESR1) {inactive}
Evidence (PubMed): 15941852
Next: step 57

57. Gene expression
Product: C3
Positive regulators: E2/ERA (dimer) {active} [nucleus]
Inhibited by: ERA/MRF1 [nucleus]
Evidence (PubMed): 15941852

58. Complex assembly
Inputs: SMAD4 + ER alpha (ESR1)
Outputs: ERA/SMAD4
Takes place in: nucleus
Where:
  ERA/SMAD4 = complex of ER alpha (ESR1) {inactive}, SMAD4
Evidence (PubMed): 12576474
Next: step 59

59. Gene expression
Product: EBAG9
Positive regulators: E2/ERA (dimer) {active} [nucleus]
Inhibited by: ERA/SMAD4 [nucleus]
Evidence (PubMed): 12576474

60. Complex assembly
Inputs: ER beta (ESR2) + ER alpha (ESR1) + E2
Outputs: E2/ERA/ERB
Takes place in: nucleus
Where:
  E2/ERA/ERB = complex of ER beta (ESR2), E2, ER alpha (ESR1) {inactive}
Evidence (PubMed): 10579320, 9973260

61. Complex assembly
Inputs: ER alpha (ESR1) + HDAC4
Outputs: ERA/HDAC4
Takes place in: nucleus
Where:
  ERA/HDAC4 = complex of HDAC4, ER alpha (ESR1) {inactive}
Evidence (PubMed): 16051668

62. Complex assembly
Inputs: LMO4 + HDAC1 [nucleus] + MTA1 [nucleus] + ER alpha (ESR1) [nucleus]
Outputs: ERA/MTA1/HDAC1/LMO4 [nucleus]
Where:
  ERA/MTA1/HDAC1/LMO4 = complex of HDAC1, MTA1, LMO4, ER alpha (ESR1) {inactive}
Evidence (PubMed): 11146623, 16288053

63. Complex assembly
Inputs: ER alpha (ESR1) [nucleus] + TAF1B (SET)
Outputs: ERA/TAF1B [nucleus]
Where:
  ERA/TAF1B = complex of TAF1B (SET), ER alpha (ESR1) {inactive}
Evidence (PubMed): 12511607

64. Complex assembly
Inputs: ER alpha (ESR1) [nucleus] + NCOR1
Outputs: ERA/NCOR1
Where:
  ERA/NCOR1 = complex of NCOR1, ER alpha (ESR1)
Evidence (PubMed): 12730327

65. Complex assembly
Inputs: NR0B2 + ER alpha (ESR1)
Outputs: ERA/NR0B2
Takes place in: nucleus
Where:
  ERA/NR0B2 = complex of NR0B2, ER alpha (ESR1) {inactive}
Evidence (PubMed): 10648597, 11861507

66. Complex assembly
Inputs: HET (SAFB) + ER alpha (ESR1) [nucleus]
Outputs: ERA/HET [nucleus]
Where:
  ERA/HET = complex of HET (SAFB), ER alpha (ESR1) {inactive}
Evidence (PubMed): 10707955

67. Complex assembly
Inputs: PP32 (ANP32A) + ER alpha (ESR1) [nucleus]
Outputs: ERA/PP32 [nucleus]
Where:
  ERA/PP32 = complex of ER alpha (ESR1) {inactive}, PP32 (ANP32A)
Evidence (PubMed): 15308690

68. Complex assembly
Inputs: STAT5A + ER alpha (ESR1) [nucleus]
Outputs: ERA/STAT5A
Where:
  ERA/STAT5A = complex of STAT5A {inactive}, ER alpha (ESR1)
Evidence (PubMed): 15304355

69. Complex assembly
Inputs: SMRT (NCOR2) + ER alpha (ESR1) [nucleus]
Outputs: ERA/SMRT
Where:
  ERA/SMRT = complex of SMRT (NCOR2), ER alpha (ESR1)
Evidence (PubMed): 9171229

Genes (66): ABCA3, ANP32A, AP1B1, APBB1, ATP5PF, AXIN2, BRCA1, C3, CALCOCO1, CCND1, CD82, CEBPB, CHUK, COL18A1, CTSD, DDX17, DDX54, DSCAM, EBAG9, EP300, ESR1, ESR2, GREB1, HDAC1, HDAC4, HSF2, JUN, KLRC3, LCOR, LMO4, MED1, MPG, MTA1, MYC, NCOA1, NCOA2, NCOA3, NCOA7, NCOR1, NCOR2, NDUFV3, NEDD8, NR0B1, NR0B2, NRIP1, PCNA, PDIA2, PGR, PHB2, POU4F1, POU4F2, PRDM15, PRL, SAFB, SET, SFI1, SMAD4, SOD1, SRA1, STAT5A, TFF1, TRIM59, UBA3, UBE2M, VTLGL1, XBP1

Name of the pathway: Validated nuclear estrogen receptor alpha network
NCI-Nature Pathway Interaction Database era_genomic_pathway